Transport systems of one family in the Transporter Classification Database (Putative transport proteins).

Diamond Protein (Dind) of 592 aas and possibly 2 TMSs. It appears to control polarity in epithelial cells (see family description for details).
  Example: Dind of Drosophila melanogaster
  Protein: dind (E2QCZ3) - Diamond - Drosophila melanogaster (Fruit fly) - 1 TMS

Uncharacterized protein of 539 aas and possibly 2 TMSs.
  Example: UP of Anopheles bellator
  Protein: XP_058064110.1 - uncharacterized protein LOC131213904 - Anopheles bellator

Uncharacterized protein of 466 aas and 1 or 2 TMSs.
  Example: UP of Contarinia nasturtii
  Protein: XP_031639004.1 - uncharacterized protein LOC116351090 isoform X2 - Contarinia nasturtii

Name of this entry: The Drosophila Diamond functioning with Dynactin/Dynein (DDDD) Family (TC 9.B.455).